SynGO synapse annotation of Syngap1
GO-CAM causal activity model. Organism: Mus musculus.
Rationale: Figure 4A-D, F, G. SynGAP/PSD-95 complex form liquid phase transition aggregation in vitro Literal: "During the sample preparations for light-scattering experiments, we found that mixing purified SynGAP CC-PBM and PSD-95 PSG above certain concentrations caused the sample solutions to become opalescent immediately. In contrast, solutions containing each individual component were always clear. We examined the solution of the SynGAP CC-PBMand PSD-95 PSG mixture shortly after mixing by light microscope and observed numerous small spherical droplets spanning various diameters, a phenomenon characteristic of liquid-to-liquid phase separation (Figure 4A). Within minutes, small droplets gradually coalesced into larger ones (Figure 4B). Isolated solutions of SynGAP CC-PBM and PSD-95 PSG, our controls, remained clear aqueous solutions at the same concentration (Figure 4A). To analyze the molecular compositions of the condensed liquid phase, we performed a sedimentation assay to separate the condensed liquid phase from the bulk aqueous solutions by centrifugation and assessed protein components in each fraction by SDS-PAGE with Coomassie blue staining (Figures 4C and 4D). Neither SynGAP CC-PBM nor PSD-95 PSG alone could form condensed liquid phase (Figure 4D). For the 1:1 molar ratio mixture of SynGAP CC-PBM and PSD-95 PSG at 100 mM, approximately half of SynGAP and PSD-95 were recovered from the condensed liquid phase (Figure 4D), indicating that it contains both SynGAP CCPBM and PSD-95 PSG. Considering that the condensed liquid phase droplet pellet volume is much smaller than that of the supernatant aqueous solution, protein concentrations for both SynGAP and PSD-95 in the condensed liquid phase are much higher (estimated to be at least 100-fold higher based on the volumes of the two fractions) than those in the aqueous solution." "The addition of a 15-residue SynGAP peptide, which binds to PSD-95 PDZ3-C with the same affinity as the SynGAP PBM does (Figure 1C), led to immediate dispersion of the condensed liquid phase into homogenous aqueous solution (Figure 4F; Movie S1) in a peptide concentration-dependent manner (Figure 4G)." Figure 7. SynGAP trimer formation and PSD-95 Binding regulates synaptic plasticity Literal: "Next, we examined if these SynGAP mutations might affect synaptic plasticity. We replaced endogenous SynGAP with the 'L-D&K-D' mutant or PSD-95 PDZ binding mutants, and also co-transfected mCherry as a cell morphology tracer and SEPGluA1 for monitoring AMPAR trafficking (Figures 7A and 7B). As to WT-SynGAP, following chemLTP induction, some synaptic spines were structurally enlarged, with newly inserted AMPARs (marked with arrows in yellow). When compared to the WT group, neurons replaced with the 'L-D&K-D' mutant have enlarged spines and more SEP-GluA1 even at the basal state ('L-D&K-D': Basal), indicating a hyper-excitation status. Interestingly, upon chemLTP induction, these neurons have further enlarged spines and more SEP-GluA1 recruitment ('L-D&K-D': chemLTP) compared to the WT group in the chemLTP state, an observation consistent with the results in Figures 6C and 6D that show less enrichment of the mutant, both at the basal and chemLTP states. Again, neurons replaced with the PSD-95 PDZ binding mutants of SynGAP also displayed larger spines and more GluA1 recruitment upon chemLTP inductions (Figures 7A and 7B). Since the 'L-D&K-D' mutant of SynGAP is easier to be dispersed from synapses than the WT counterpart (Figure 6C), we reasoned that 'L-D&K-D' mutant-containing synapses might be more sensitive in responding to weak chemLTP stimuli. To test this hypothesis, we used a weaker LTP protocol (10 mM glycine stimulation instead of 200 mM Glycine for chemLTP inductions) to investigate whether neurons replaced with the 'L-D&K-D' SynGAP mutant would respond to such weak stimuli. Neurons rescued with the WT SynGAP do not respond to the weaker stimulation. In contrast, neurons with the 'L-D&K-D' SynGAP replacement were responsive to this weaker stimulus both with enlarged spine volumes and with increased GluA1 recruitment (Figures 7C and 7D). This result indicates that the 'L-D&K-D' mutant of SynGAP is more sensitive and more responsive to weak stimuli. Taken together, the formation of SynGAP trimer plays a critical role in anchoring SynGAP to the synapse with proper dynamic modulation and thereby regulates synaptic strength under the normal physiological conditions. Our results also provide a molecular explanation to why SynGAP mutations leading to the disruption of its trimerization or alterations of its PSD-95 binding will lead to neuronal hyperexcitation because of mutation-induced excessive dispersions of SynGAP from synapses." 8/11/2017 Pim - The authors make the case that recruitment of SynGAP gives the PSD gel like properties that may be imporant for recruitment of synaptic proteins and ultimately for synaptic function.. Experimental description: Hippocampal rat cultures were used: Literal from M&M: Primary Neuronal Culture Hippocampal neurons from embryonic day 18 (E18) rats were seeded on 25-mm poly-L-lysine coated coverslips. cDNA form Mouse SynGAP and human PSD-95 were used: Constructs and Protein Expression: Literal from M&M: The full-length PSD-95 gene was PCR amplified from a human cDNA library (reference sequence NCBI: NP_001122299, 721 aa). SynGAP CC-PBM construct was PCR amplified from a mouse cDNA library (reference number UniProt: J3QQ18, 1308 aa).
Gene products: Syngap1

Annotated activities:
1. activity of Syngap1 [PMID 27565345]
   part of: modulation of chemical synaptic transmission (occurs in glutamatergic synapse (part of hippocampal formation)) [PMID 27565345]